Pdzrn3 (MGI:MGI:1933157)
GO-CAM causal activity model. Organism: Mus musculus.

Annotated activities:
- Pdzrn3 has ubiquitin protein ligase activity; input Musk [direct assay: PMID 17576800]